MNXR131453: reaction in the MetaNetX namespace

Reaction: diphosphate (MNXM11) + AMP (MNXM728294) + 8-[(1R,2R)-3-Oxo-2-{(Z)-pent-2-enyl}cyclopentyl]octanoyl-CoA (MNXM730785) = ATP (MNXM3) + CoA (MNXM727276) + (1R,2R)-OPC-8 (MNXM732652)
Not balanced or not checked.
EC numbers: 6.2.1

The same reaction in each source database:
- SABIO-RK 12695: ATP + Coenzyme A + 8-[(1R,2R)-3-Oxo-2-{(Z)-pent-2-enyl}cyclopentyl]octanoate = Diphosphate + AMP + 8-[(1R,2R)-3-Oxo-2-{(Z)-pent-2-enyl}cyclopentyl]octanoyl-CoA
